Mre11a: innate immunity interactions
Curated in InnateDB. Organism: Mus musculus.

Complex of 12 interactors (physical association). pull down, B cell, B-lymphoma cell line, PMID 21186367
Complex of 5 interactors (physical association). chromatin immunoprecipitation assay, fibroblast, embryonic fibroblast cell line, PMID 22246237